8-hydroxy-8-methyl-6-(2'-methylhexylidene)-1-azabicyclo(4.3.0)nonane
Mus musculus, Comparative Toxicogenomics Database, MeSH C517877

Effects on cell and tissue processes:
- [Dextran Sulfate affects heterocycle metabolic process] which results in decreased abundance of 8-hydroxy-8-methyl-6-(2'-methylhexylidene)-1-azabicyclo(4.3.0)nonane, in Testis (PMID 35093514)
